Baz1b: innate immunity interactions
Curated in InnateDB. Organism: Mus musculus.

- Tet2 interacts with Baz1b (physical association). coimmunoprecipitation, dendritic cell, bone marrow, PMID 26287468